A compound

[Properties]
- Formula: C8H8O3
- Exact mass: 152.0473
- Mol weight: 152.15

This compound is 2-(Hydroxymethyl)benzoic acid.
KEGG compound C10804
Also called: 2-Hydroxymethylbenzoic acid

[Cross-references]
- CAS: 612-20-4
- PubChem: 12987
- KNApSAcK: C00002658
- J-GLOBAL: J94.842J
